Reaction: UTP + H2O = UDP + H(+) + phosphate
Mass and charge balanced.
Compounds:
- UTP (MNXM1101474; chebi:46398), C9H11N2O15P3, charge -4, SMILES O=C1C=CN([C@@H]2O[C@H](COP(=O)([O-])OP(=O)([O-])OP(=O)([O-])[O-])[C@@H](O)[C@H]2O)C(=O)N1
- H2O (WATER; mnx:WATER), H2O, charge 0, SMILES [H]O[H]
- UDP (MNXM1102128; chebi:58223), C9H11N2O12P2, charge -3, SMILES O=C1C=CN([C@@H]2O[C@H](COP(=O)([O-])OP(=O)([O-])[O-])[C@@H](O)[C@H]2O)C(=O)N1
- H(+) (MNXM1; mnx:PROTON), H, charge 1, SMILES [H+]
- phosphate (MNXM9; chebi:43474), HO4P, charge -2, SMILES [H]OP(=O)([O-])[O-]

The same reaction in each source database:
- BiGG: H+ + Phosphate + UDP C9H11N2O12P2 = H2O H2O + UTP C9H11N2O15P3
- KEGG: UTP + H2O <=> UDP + Orthophosphate
- MetaCyc: H2O + UTP => H+ + phosphate + UDP
- Rhea: UTP + H2O = UDP + phosphate + H(+)
- SABIO-RK: H2O + UTP = Phosphate + UDP
- ModelSEED: H2O + UTP = Phosphate + UDP + H+
- VMH: Water + UTP => h + hydrogenphosphate + UDP

Names: Nucleoside-diphosphatase (UTP), extracellular; Nucleoside-triphosphatase (UTP); UTP phosphohydrolase; unspecific diphosphate phosphohydrolase; R00159; nucleoside-triphosphatase (UTP); NUCLEOSIDE-TRIPHOSPHATASE-RXN.d.maizeexp.UDP_UTP; NUCLEOSIDE-TRIPHOSPHATASE-RXN.e.maizeexp.UDP_UTP; NUCLEOSIDE-TRIPHOSPHATASE-RXN.m.maizeexp.UDP_UTP; NUCLEOSIDE-TRIPHOSPHATASE-RXN.n.maizeexp.UDP_UTP; NUCLEOSIDE-TRIPHOSPHATASE-RXN.r.maizeexp.UDP_UTP; NUCLEOSIDE-TRIPHOSPHATASE-RXN.w.maizeexp.UDP_UTP; NUCLEOSIDE-TRIPHOSPHATASE-RXN.x.maizeexp.UDP_UTP; acid phosphatase; nucleoside-triphosphate phosphatase; thymidine-triphosphatase; apyrase; RNA helicase
EC numbers: 3.1.3.2 (acid phosphatase); 3.6.1.15 (nucleoside-triphosphate phosphatase); 3.6.1.39 (thymidine-triphosphatase); 3.6.1.5 (apyrase); 3.6.4.13 (RNA helicase)
Source identifiers: BiGG NDP8ex, BiGG NTP7, KEGG R00159, MetaCyc RXN-12196, Rhea 64900, SABIO-RK 200, ModelSEED rxn00120, ModelSEED rxn38190, ModelSEED rxn38198, ModelSEED rxn38206, ModelSEED rxn38214, ModelSEED rxn38222, ModelSEED rxn38231, ModelSEED rxn38241, VMH NDP8ex
MetaNetX MNXR188499
